Fatty-Acyl-CoA (cpd27059) in ModelSEED biochemistry

formula C22H31N7O17P3RS, charge -4; SMILES *C(=O)SCCNC(=O)CCNC(=O)[C@H](O)C(C)(C)COP(=O)([O-])OP(=O)([O-])OC[C@H]1O[C@@H](n2cnc3c(N)ncnc32)[C@H](O)[C@@H]1OP(=O)([O-])[O-]

MetaCyc Fatty-Acyl-CoA

Formed in:
- H2O [inside] + ATP [inside] + Fatty-Acyl-CoA [inside] => ADP [inside] + Phosphate [inside] + H+ [inside] + Fatty-Acyl-CoA [outside] (rxn18899, EC 3.6.3.47)
- 2 NADH + 2 NADPH + Acetyl-CoA + 4 H+ + Malonyl-CoA <=> 2 NAD + 2 NADP + CoA + CO2 + Fatty-Acyl-CoA (rxn19694, EC 2.3.1.86)
- NADP + CoA + Long-Chain-Aldehydes <=> NADPH + H+ + Fatty-Acyl-CoA (rxn20054, EC 1.2.1.50)
- NAD + CoA + Long-Chain-Aldehydes <=> NADH + H+ + Fatty-Acyl-CoA (rxn23520, EC 1.2.1.-)
- ATP + CoA + Long-Chain-Fatty-Acids <=> PPi + AMP + H+ + Fatty-Acyl-CoA (rxn24510, EC 6.2.1.3)
- H2O [inside] + ATP [inside] + Fatty-Acyl-CoA [inside] => ADP [inside] + Phosphate [inside] + H+ [outside] + Fatty-Acyl-CoA [outside] (rxn27592, EC 3.6.3.47)
- NADPH + TRANS-D2-ENOYL-COA <=> NADP + Fatty-Acyl-CoA (rxn28358, EC 1.3.1.38)
Consumed in:
- Fatty-Acyl-CoA + Long-chain-alcohols <=> CoA + Long-Chain-Esters (rxn17481, EC 2.3.1.75)
- Malonyl-CoA + Fatty-Acyl-CoA <=> CoA + CO2 + VERY-LONG-CHAIN-FATTY-ACYL-COA (rxn20890)
- Ethanol + Fatty-Acyl-CoA <=> CoA + Fatty-acid-ethyl-esters (rxn23066, EC 2.3.1.75)
- Glycerol-3-phosphate + Fatty-Acyl-CoA <=> CoA + ACYL-SN-GLYCEROL-3P (rxn23669, EC 2.3.1.15)
- ACYL-SN-GLYCEROL-3P + Fatty-Acyl-CoA <=> CoA + L-PHOSPHATIDATE (rxn23713, EC 2.3.1.51)
- Sphinganine + Fatty-Acyl-CoA <=> CoA + H+ + Plant-Ceramides-I (rxn24441, EC 2.3.1.-)
- 2 NADPH + 2 H+ + Fatty-Acyl-CoA <=> 2 NADP + CoA + Long-chain-alcohols (rxn25507, EC 1.2.1.-)
- Carnitine + Fatty-Acyl-CoA <=> CoA + O-Acyl-L-Carnitines (rxn25935, EC 2.3.1.21)
- Sphinganine + Fatty-Acyl-CoA <=> CoA + H+ + CPD3DJ-82 (rxn26727)
- Fatty-Acyl-CoA + Very-Long-Chain-Alcohols <=> CoA + Wax-Esters (rxn27027, EC 2.3.1.75)
- Malonyl-CoA + Fatty-Acyl-CoA <=> CoA + CO2 + 3-KETOACYL-COA (rxn28354, EC 2.3.1.-)
- NADPH + 3 H+ + Fatty-Acyl-CoA <=> NADP + CoA + Primary-Alcohols (rxn28952, EC 1.2.1.-)